Bco2 (MGI:MGI:2177469)
GO-CAM causal activity model. Organism: Mus musculus.

Annotated activities:
- Bco2 acts causally upstream of or within retinal metabolic process (occurs in intestine) [genetic interaction: PMID 25701869]
- Bco2 acts causally upstream of or within xanthophyll metabolic process (occurs in intestine) [mutant phenotype: PMID 25701869]